Generation of polyphosphates

Organism: Plasmodium falciparum 3D7
Source: Malaria Parasite Metabolic Pathways (MPMP)

Category: Physiology > Other functional processes

Proteins in the map:
- Acetyl-coenzyme A synthetase (EC 6.2.1.1): PF3D7_0627800 (acetyl-CoA synthetase)
- Acyl-coenzyme A synthetase (EC 6.2.1.3): PF3D7_0215000 (acyl-CoA synthetase); PF3D7_0215300 (acyl-CoA synthetase); PF3D7_0301000 (acyl-CoA synthetase); PF3D7_0401900 (acyl-CoA synthetase); PF3D7_0525100 (acyl-CoA synthetase); PF3D7_0619500 (acyl-CoA synthetase); PF3D7_0731600 (acyl-CoA synthetase); PF3D7_1200700 (acyl-CoA synthetase); PF3D7_1238800 (acyl-CoA synthetase); PF3D7_1253400 (acyl-CoA synthetase); PF3D7_1372400 (acyl-CoA synthetase); PF3D7_1477900 (acyl-CoA synthetase, pseudogene); PF3D7_1479000 (acyl-CoA synthetase)
- Aminoacyl tRNA synthetase (EC 6.1.1.15): PF3D7_1213800 (prolyl-tRNA synthetase proline--tRNA ligase)
- DNA ligase (EC 6.5.1.1): PF3D7_1304100 (DNA ligase I)
- fatty acid elongation protein, GNS1/SUR4 family, putative (EC 2.3.1.199): PF3D7_0109300 (fatty acid elongation protein)
- inorganic pyrophosphatase (EC 3.6.1.1): PF3D7_0316300
- long chain fatty acid elongation enzyme, putative: PF3D7_0920000 (elongation of fatty acids protein, putative)
- Ubiquitin activating enzyme E1 (EC 6.2.1.45): PF3D7_0817000 (NEDD8-activating enzyme E1 catalytic subunit, putative); PF3D7_1225800 (ubiquitin-activating enzyme E1); PF3D7_1237000 (SUMO-activating enzyme subunit 2); PF3D7_1333200 (ubiquitin-activating enzyme)
